caffeic acid phenethyl ester (part 1 of 2)
Rattus norvegicus, Comparative Toxicogenomics Database, MeSH C055494

Caffeic acid phenethyl ester results in increased expression of protein:
- Gfap, Ngf, Ngfr, Rhob, S100b (PMID 20836997)
- Cdkn1a, Cdkn1b, Cdkn2a (PMID 15885897)
- Hmox1 (PMID 21472898)

Caffeic acid phenethyl ester results in decreased expression of protein:
- Cyp1a2, Cyp2b1, Cyp2b2 (PMID 22291063)
- Casp1, Nos2 (PMID 15469948)
- Gstp1 (PMID 17106925)

Caffeic acid phenethyl ester results in decreased activity of protein:
- Mmp2, Mmp9 (PMID 20836997)
- Casp3 (PMID 15469948)

Caffeic acid phenethyl ester results in decreased expression of mRNA:
- Kcnt2 (PMID 26100633)

Caffeic acid phenethyl ester results in decreased phosphorylation of protein:
- Nfkbia (PMID 20836997)

Caffeic acid phenethyl ester results in decreased expression of protein modified form:
- Rb1 (PMID 15885897)

Interactions in context:
- caffeic acid phenethyl ester inhibits the reaction [Diethylnitrosamine results in decreased expression of A2M mRNA] (PMID 20360939)
- [Diethylnitrosamine co-treated with caffeic acid phenethyl ester] results in decreased expression of AANAT mRNA (PMID 20360939)
- [Diethylnitrosamine co-treated with caffeic acid phenethyl ester] results in decreased expression of ABCA5 mRNA (PMID 20360939)
- [Diethylnitrosamine co-treated with caffeic acid phenethyl ester] results in decreased expression of ABCC3 mRNA (PMID 20360939)
- [Diethylnitrosamine co-treated with caffeic acid phenethyl ester] results in decreased expression of ACAN mRNA (PMID 20360939)
- [Diethylnitrosamine co-treated with caffeic acid phenethyl ester] results in decreased expression of ACOT2 mRNA (PMID 20360939)
- caffeic acid phenethyl ester inhibits the reaction [Dexamethasone results in increased activity of ACP5 protein] (PMID 28363435)
- caffeic acid phenethyl ester inhibits the reaction [Methotrexate results in increased activity of ADA protein] (PMID 16325979)
- [Diethylnitrosamine co-treated with caffeic acid phenethyl ester] results in decreased expression of ADAM7 mRNA (PMID 20360939)
- [Diethylnitrosamine co-treated with caffeic acid phenethyl ester] results in decreased expression of ADCY2 mRNA (PMID 20360939)
- [Diethylnitrosamine co-treated with caffeic acid phenethyl ester] results in decreased expression of ADRA1D mRNA (PMID 20360939)
- [Diethylnitrosamine co-treated with caffeic acid phenethyl ester] results in decreased expression of AGAP2 mRNA (PMID 20360939)
- [Diethylnitrosamine co-treated with caffeic acid phenethyl ester] results in decreased expression of AKAP9 mRNA (PMID 20360939)
- caffeic acid phenethyl ester inhibits the reaction [Carrageenan results in decreased expression of ALB protein] (PMID 34789018)
- [Diethylnitrosamine co-treated with caffeic acid phenethyl ester] results in decreased expression of ALDH1A2 mRNA (PMID 20360939)
- caffeic acid phenethyl ester inhibits the reaction [Dexamethasone results in decreased expression of ALPL protein] (PMID 28363435)
- caffeic acid phenethyl ester inhibits the reaction [Diethylnitrosamine results in increased expression of ANKRD17 mRNA] (PMID 20360939)
- [Diethylnitrosamine co-treated with caffeic acid phenethyl ester] results in decreased expression of ARRB1 mRNA (PMID 20360939)
- caffeic acid phenethyl ester inhibits the reaction [Diethylnitrosamine results in increased expression of ATOX1 mRNA] (PMID 20360939)
- [Diethylnitrosamine co-treated with caffeic acid phenethyl ester] results in decreased expression of AXL mRNA (PMID 20360939)
- [Diethylnitrosamine co-treated with caffeic acid phenethyl ester] results in decreased expression of BGN mRNA (PMID 20360939)
- [Diethylnitrosamine co-treated with caffeic acid phenethyl ester] results in decreased expression of CACNA1A mRNA (PMID 20360939)
- [Diethylnitrosamine co-treated with caffeic acid phenethyl ester] results in decreased expression of CACNA1H mRNA (PMID 20360939)
- [Diethylnitrosamine co-treated with caffeic acid phenethyl ester] results in decreased expression of CAMK2D mRNA (PMID 20360939)
- caffeic acid phenethyl ester inhibits the reaction [Diethylnitrosamine results in decreased expression of CAPN8 mRNA] (PMID 20360939)
- caffeic acid phenethyl ester inhibits the reaction [Diethylnitrosamine results in decreased expression of CAR3 mRNA] (PMID 20360939)
- [Diethylnitrosamine co-treated with caffeic acid phenethyl ester] results in decreased expression of CAR4 mRNA (PMID 20360939)
- caffeic acid phenethyl ester inhibits the reaction [Dexamethasone results in increased activity of CASP3 protein] (PMID 28363435)
- caffeic acid phenethyl ester inhibits the reaction [Carrageenan results in decreased activity of CAT protein] (PMID 34789018)
- caffeic acid phenethyl ester inhibits the reaction [Doxorubicin results in decreased activity of CAT protein] (PMID 15369732)
- caffeic acid phenethyl ester promotes the reaction [Doxorubicin results in increased activity of CAT protein] (PMID 14745846)
- [Diethylnitrosamine co-treated with caffeic acid phenethyl ester] results in decreased expression of CCL5 mRNA (PMID 20360939)
- caffeic acid phenethyl ester inhibits the reaction [CDK2 protein binds to CCNE1 protein] (PMID 15885897)
- [Diethylnitrosamine co-treated with caffeic acid phenethyl ester] results in decreased expression of CD14 mRNA (PMID 20360939)
- [Diethylnitrosamine co-treated with caffeic acid phenethyl ester] results in decreased expression of CD151 mRNA (PMID 20360939)
- [Diethylnitrosamine co-treated with caffeic acid phenethyl ester] results in decreased expression of CD86 mRNA (PMID 20360939)
- caffeic acid phenethyl ester inhibits the reaction [Diethylnitrosamine results in decreased expression of CDKN2A mRNA] (PMID 20360939)
- [Diethylnitrosamine co-treated with caffeic acid phenethyl ester] results in decreased expression of CDKN2C mRNA (PMID 20360939)
- [Diethylnitrosamine co-treated with caffeic acid phenethyl ester] results in increased expression of CEACAM10 mRNA (PMID 20360939)
- [Diethylnitrosamine co-treated with caffeic acid phenethyl ester] results in decreased expression of CGM4 mRNA (PMID 20360939)
- [Diethylnitrosamine co-treated with caffeic acid phenethyl ester] results in decreased expression of CHRNA2 mRNA (PMID 20360939)
- [Diethylnitrosamine co-treated with caffeic acid phenethyl ester] results in increased expression of CHRNE mRNA (PMID 20360939)
- caffeic acid phenethyl ester inhibits the reaction [Diethylnitrosamine results in increased expression of CLCN1 mRNA] (PMID 20360939)
- [Diethylnitrosamine co-treated with caffeic acid phenethyl ester] results in decreased expression of CLDN7 mRNA (PMID 20360939)
- [Diethylnitrosamine co-treated with caffeic acid phenethyl ester] results in decreased expression of CLIC5 mRNA (PMID 20360939)
- [Diethylnitrosamine co-treated with caffeic acid phenethyl ester] results in decreased expression of CLOCK mRNA (PMID 20360939)
- [Diethylnitrosamine co-treated with caffeic acid phenethyl ester] results in decreased expression of COX4I2 mRNA (PMID 20360939)
- [Diethylnitrosamine co-treated with caffeic acid phenethyl ester] results in decreased expression of COX6A2 mRNA (PMID 20360939)
- caffeic acid phenethyl ester inhibits the reaction [Diethylnitrosamine results in increased expression of COX7A2 mRNA] (PMID 20360939)
- [Diethylnitrosamine co-treated with caffeic acid phenethyl ester] results in decreased expression of CRMP1 mRNA (PMID 20360939)
- caffeic acid phenethyl ester inhibits the reaction [Carrageenan results in increased expression of CRP protein] (PMID 34789018)
- [Diethylnitrosamine co-treated with caffeic acid phenethyl ester] results in decreased expression of CRYGE mRNA (PMID 20360939)
- [Diethylnitrosamine co-treated with caffeic acid phenethyl ester] results in decreased expression of CSK mRNA (PMID 20360939)
- [Diethylnitrosamine co-treated with caffeic acid phenethyl ester] results in decreased expression of CSPG4 mRNA (PMID 20360939)
- [Diethylnitrosamine co-treated with caffeic acid phenethyl ester] results in decreased expression of CTSK mRNA (PMID 20360939)
- [Diethylnitrosamine co-treated with caffeic acid phenethyl ester] results in increased expression of CTSM mRNA (PMID 20360939)
- caffeic acid phenethyl ester inhibits the reaction [Diethylnitrosamine results in increased expression of CTSR mRNA] (PMID 20360939)
- [Diethylnitrosamine co-treated with caffeic acid phenethyl ester] results in decreased expression of CXCR3 mRNA (PMID 20360939)
- caffeic acid phenethyl ester inhibits the reaction [Diethylnitrosamine results in decreased expression of CYB5A mRNA] (PMID 20360939)
- caffeic acid phenethyl ester inhibits the reaction [Diethylnitrosamine results in increased expression of CYBA mRNA] (PMID 20360939)
- caffeic acid phenethyl ester inhibits the reaction [Calcium results in increased secretion of CYCS protein] (PMID 15469948)
- [Diethylnitrosamine co-treated with caffeic acid phenethyl ester] results in decreased expression of CYP1A2 mRNA (PMID 20360939)
- [Diethylnitrosamine co-treated with caffeic acid phenethyl ester] results in decreased expression of CYP2A2 mRNA (PMID 20360939)
- [Diethylnitrosamine co-treated with caffeic acid phenethyl ester] results in decreased expression of CYP2B1 mRNA (PMID 20360939)
- caffeic acid phenethyl ester inhibits the reaction [Diethylnitrosamine results in decreased expression of CYP2C13 mRNA] (PMID 20360939)
- [Diethylnitrosamine co-treated with caffeic acid phenethyl ester] results in decreased expression of CYP2E1 mRNA (PMID 20360939)
- caffeic acid phenethyl ester inhibits the reaction [Diethylnitrosamine results in decreased expression of CYP3A18 mRNA] (PMID 20360939)
- [Diethylnitrosamine co-treated with caffeic acid phenethyl ester] results in increased expression of CYTH2 mRNA (PMID 20360939)
- [Diethylnitrosamine co-treated with caffeic acid phenethyl ester] results in decreased expression of DBN1 mRNA (PMID 20360939)
- [Diethylnitrosamine co-treated with caffeic acid phenethyl ester] results in increased expression of DEAF1 mRNA (PMID 20360939)
- [Diethylnitrosamine co-treated with caffeic acid phenethyl ester] results in decreased expression of DEGS1 mRNA (PMID 20360939)
- [Diethylnitrosamine co-treated with caffeic acid phenethyl ester] results in decreased expression of DGKB mRNA (PMID 20360939)
- [Diethylnitrosamine co-treated with caffeic acid phenethyl ester] results in decreased expression of DHFR mRNA (PMID 20360939)
- caffeic acid phenethyl ester inhibits the reaction [Diethylnitrosamine results in increased expression of DISC1 mRNA] (PMID 20360939)
- [Diethylnitrosamine co-treated with caffeic acid phenethyl ester] results in decreased expression of DMRT1 mRNA (PMID 20360939)
- [Diethylnitrosamine co-treated with caffeic acid phenethyl ester] results in decreased expression of DNAH10 mRNA (PMID 20360939)
- [Diethylnitrosamine co-treated with caffeic acid phenethyl ester] results in decreased expression of DNAH5 mRNA (PMID 20360939)
- [Diethylnitrosamine co-treated with caffeic acid phenethyl ester] results in decreased expression of DPYS mRNA (PMID 20360939)
- [Diethylnitrosamine co-treated with caffeic acid phenethyl ester] results in increased expression of DUSP6 mRNA (PMID 20360939)
- [Diethylnitrosamine co-treated with caffeic acid phenethyl ester] results in decreased expression of E2F6 mRNA (PMID 20360939)
- [Diethylnitrosamine co-treated with caffeic acid phenethyl ester] results in decreased expression of ECHS1 mRNA (PMID 20360939)
- [Diethylnitrosamine co-treated with caffeic acid phenethyl ester] results in decreased expression of ETS1 mRNA (PMID 20360939)
- [Diethylnitrosamine co-treated with caffeic acid phenethyl ester] results in decreased expression of FABP7 mRNA (PMID 20360939)
- [Diethylnitrosamine co-treated with caffeic acid phenethyl ester] results in decreased expression of FGF7 mRNA (PMID 20360939)
- [Diethylnitrosamine co-treated with caffeic acid phenethyl ester] results in increased expression of FGG mRNA (PMID 20360939)
- [Diethylnitrosamine co-treated with caffeic acid phenethyl ester] results in decreased expression of FMO2 mRNA (PMID 20360939)
- [Diethylnitrosamine co-treated with caffeic acid phenethyl ester] results in decreased expression of FOXC2 mRNA (PMID 20360939)
- [Diethylnitrosamine co-treated with caffeic acid phenethyl ester] results in decreased expression of FOXD1 mRNA (PMID 20360939)
- [Diethylnitrosamine co-treated with caffeic acid phenethyl ester] results in decreased expression of FRMD6 mRNA (PMID 20360939)
- [Diethylnitrosamine co-treated with caffeic acid phenethyl ester] results in decreased expression of FTL mRNA (PMID 20360939)
- [Diethylnitrosamine co-treated with caffeic acid phenethyl ester] results in decreased expression of FUT2 mRNA (PMID 20360939)
- [Diethylnitrosamine co-treated with caffeic acid phenethyl ester] results in decreased expression of GAS6 mRNA (PMID 20360939)
- [Diethylnitrosamine co-treated with caffeic acid phenethyl ester] results in decreased expression of GC mRNA (PMID 20360939)
- [Diethylnitrosamine co-treated with caffeic acid phenethyl ester] results in increased expression of GCH1 mRNA (PMID 20360939)
- [Diethylnitrosamine co-treated with caffeic acid phenethyl ester] results in decreased expression of GDNF mRNA (PMID 20360939)
- NGFR protein affects the susceptibility to [caffeic acid phenethyl ester results in increased expression of GFAP protein] (PMID 20836997)
- [Diethylnitrosamine co-treated with caffeic acid phenethyl ester] results in decreased expression of GFER mRNA (PMID 20360939)
- [Diethylnitrosamine co-treated with caffeic acid phenethyl ester] results in decreased expression of GFRA4 mRNA (PMID 20360939)
- [Diethylnitrosamine co-treated with caffeic acid phenethyl ester] results in increased expression of GHR mRNA (PMID 20360939)
- caffeic acid phenethyl ester inhibits the reaction [GJB1 protein results in decreased expression of IL1B mRNA] (PMID 15350541)
- caffeic acid phenethyl ester inhibits the reaction [GJB1 protein results in decreased expression of IL1B protein] (PMID 15350541)
- [Diethylnitrosamine co-treated with caffeic acid phenethyl ester] results in decreased expression of GJC2 mRNA (PMID 20360939)
- [Diethylnitrosamine co-treated with caffeic acid phenethyl ester] results in decreased expression of GLS mRNA (PMID 20360939)
- [Diethylnitrosamine co-treated with caffeic acid phenethyl ester] results in decreased expression of GNAL mRNA (PMID 20360939)
- [Diethylnitrosamine co-treated with caffeic acid phenethyl ester] results in decreased expression of GOLGA2 mRNA (PMID 20360939)
- [Diethylnitrosamine co-treated with caffeic acid phenethyl ester] results in decreased expression of GPR19 mRNA (PMID 20360939)
- [Diethylnitrosamine co-treated with caffeic acid phenethyl ester] results in increased expression of GRIK2 mRNA (PMID 20360939)
- [Diethylnitrosamine co-treated with caffeic acid phenethyl ester] results in decreased expression of GRIK5 mRNA (PMID 20360939)
- [Diethylnitrosamine co-treated with caffeic acid phenethyl ester] results in increased expression of GSR mRNA (PMID 20360939)
- caffeic acid phenethyl ester inhibits the reaction [Diethylnitrosamine results in increased expression of GSTK1 mRNA] (PMID 20360939)
- caffeic acid phenethyl ester inhibits the reaction [Diethylnitrosamine results in increased expression of GSTT2 mRNA] (PMID 20360939)
- [Diethylnitrosamine co-treated with caffeic acid phenethyl ester] results in decreased expression of GYG1 mRNA (PMID 20360939)
- [Diethylnitrosamine co-treated with caffeic acid phenethyl ester] results in decreased expression of H2AC1 mRNA (PMID 20360939)
- [Diethylnitrosamine co-treated with caffeic acid phenethyl ester] results in increased expression of HAMP mRNA (PMID 20360939)
- [Diethylnitrosamine co-treated with caffeic acid phenethyl ester] results in increased expression of HDGF mRNA (PMID 20360939)
- caffeic acid phenethyl ester inhibits the reaction [Diethylnitrosamine results in decreased expression of HMGCS2 mRNA] (PMID 20360939)
- caffeic acid phenethyl ester inhibits the reaction [Carrageenan results in decreased expression of HMOX1 mRNA] (PMID 34789018)
- caffeic acid phenethyl ester inhibits the reaction [Fructose results in increased expression of HMOX1 protein] (PMID 24508943)
- caffeic acid phenethyl ester inhibits the reaction [Streptozocin results in increased expression of HMOX1 protein] (PMID 24508943)
- [Diethylnitrosamine co-treated with caffeic acid phenethyl ester] results in decreased expression of HNRNPR mRNA (PMID 20360939)
- [Diethylnitrosamine co-treated with caffeic acid phenethyl ester] results in decreased expression of HPCAL4 mRNA (PMID 20360939)
- [Diethylnitrosamine co-treated with caffeic acid phenethyl ester] results in decreased expression of HSPA2 mRNA (PMID 20360939)
- [Diethylnitrosamine co-treated with caffeic acid phenethyl ester] results in decreased expression of HSPB1 mRNA (PMID 20360939)
- [Diethylnitrosamine co-treated with caffeic acid phenethyl ester] results in decreased expression of HSPB2 mRNA (PMID 20360939)
- caffeic acid phenethyl ester inhibits the reaction [Carrageenan results in increased expression of ICAM1 protein] (PMID 34789018)
- [Diethylnitrosamine co-treated with caffeic acid phenethyl ester] results in decreased expression of IDO1 mRNA (PMID 20360939)
- [Diethylnitrosamine co-treated with caffeic acid phenethyl ester] results in decreased expression of IGBP1 mRNA (PMID 20360939)
- caffeic acid phenethyl ester inhibits the reaction [Carrageenan results in increased expression of IL1B mRNA] (PMID 34789018)
- caffeic acid phenethyl ester inhibits the reaction [Carrageenan results in increased expression of IL1B protein] (PMID 34789018)
- [Diethylnitrosamine co-treated with caffeic acid phenethyl ester] results in decreased expression of IL1B mRNA (PMID 20360939)
- [Diethylnitrosamine co-treated with caffeic acid phenethyl ester] results in increased expression of INSRR mRNA (PMID 20360939)
- caffeic acid phenethyl ester inhibits the reaction [Diethylnitrosamine results in increased expression of IP6K2 mRNA] (PMID 20360939)
- [Diethylnitrosamine co-treated with caffeic acid phenethyl ester] results in decreased expression of KALRN mRNA (PMID 20360939)
- caffeic acid phenethyl ester inhibits the reaction [Diethylnitrosamine results in increased expression of KCNG3 mRNA] (PMID 20360939)
- [Diethylnitrosamine co-treated with caffeic acid phenethyl ester] results in decreased expression of KCNH5 mRNA (PMID 20360939)
- [Diethylnitrosamine co-treated with caffeic acid phenethyl ester] results in increased expression of KCNJ2 mRNA (PMID 20360939)
- [Diethylnitrosamine co-treated with caffeic acid phenethyl ester] results in decreased expression of KCNMB2 mRNA (PMID 20360939)
- [Diethylnitrosamine co-treated with caffeic acid phenethyl ester] results in decreased expression of KCNQ2 mRNA (PMID 20360939)
- caffeic acid phenethyl ester inhibits the reaction [Diethylnitrosamine results in increased expression of KIF6 mRNA] (PMID 20360939)
- [Diethylnitrosamine co-treated with caffeic acid phenethyl ester] results in decreased expression of KLHL17 mRNA (PMID 20360939)
- [Diethylnitrosamine co-treated with caffeic acid phenethyl ester] results in decreased expression of KLRE1 mRNA (PMID 20360939)
- [Diethylnitrosamine co-treated with caffeic acid phenethyl ester] results in decreased expression of LALBA mRNA (PMID 20360939)
- [Diethylnitrosamine co-treated with caffeic acid phenethyl ester] results in decreased expression of LEPROT mRNA (PMID 20360939)
- [Diethylnitrosamine co-treated with caffeic acid phenethyl ester] results in decreased expression of LGI1 mRNA (PMID 20360939)
- [Diethylnitrosamine co-treated with caffeic acid phenethyl ester] results in decreased expression of LMNA mRNA (PMID 20360939)
- [Diethylnitrosamine co-treated with caffeic acid phenethyl ester] results in decreased expression of LRRC15 mRNA (PMID 20360939)
- caffeic acid phenethyl ester inhibits the reaction [Carrageenan results in increased expression of MAPK14 mRNA] (PMID 34789018)
- [Diethylnitrosamine co-treated with caffeic acid phenethyl ester] results in decreased expression of MAPK14 mRNA (PMID 20360939)
- [Diethylnitrosamine co-treated with caffeic acid phenethyl ester] results in decreased expression of ME1 mRNA (PMID 20360939)
- NGFR protein affects the susceptibility to [caffeic acid phenethyl ester results in decreased activity of MMP2 protein] (PMID 20836997)
- [Diethylnitrosamine co-treated with caffeic acid phenethyl ester] results in increased expression of MMP3 mRNA (PMID 20360939)
- NGFR protein affects the susceptibility to [caffeic acid phenethyl ester results in decreased activity of MMP9 protein] (PMID 20836997)
- caffeic acid phenethyl ester inhibits the reaction [Carrageenan results in increased expression of MPO mRNA] (PMID 34789018)
- caffeic acid phenethyl ester inhibits the reaction [Doxorubicin results in increased activity of MPO protein] (PMID 15369732)
- caffeic acid phenethyl ester inhibits the reaction [Isoproterenol results in increased activity of MPO protein] (PMID 20693123)
- caffeic acid phenethyl ester inhibits the reaction [Lipopolysaccharides results in increased activity of MPO protein] (PMID 21472898)
- [Diethylnitrosamine co-treated with caffeic acid phenethyl ester] results in decreased expression of MPRIP mRNA (PMID 20360939)
- [Diethylnitrosamine co-treated with caffeic acid phenethyl ester] results in decreased expression of MSX2 mRNA (PMID 20360939)
- [Diethylnitrosamine co-treated with caffeic acid phenethyl ester] results in decreased expression of MTERF1 mRNA (PMID 20360939)
- caffeic acid phenethyl ester inhibits the reaction [Diethylnitrosamine results in increased expression of MTUS1 mRNA] (PMID 20360939)
- [Diethylnitrosamine co-treated with caffeic acid phenethyl ester] results in decreased expression of MUC1 mRNA (PMID 20360939)
